Left side:
- desmosterol: CHEBI:17737; formula C27H44O, charge 0; SMILES CC(C)=CCC[C@@H](C)[C@H]1CC[C@H]2[C@@H]3CC=C4C[C@@H](O)CC[C@]4(C)[C@H]3CC[C@]12C
- reduced [NADPH--hemoprotein reductase]: GENERIC:11964; reactive part FMNH2 (CHEBI:57618)
- O2 [dioxygen]: CHEBI:15379; formula O2, charge 0; SMILES O=O
Right side:
- (24Z),26-hydroxydesmosterol: CHEBI:137053; formula C27H44O2, charge 0; SMILES C/C(=C/CC[C@@H](C)[C@H]1CC[C@H]2[C@@H]3CC=C4C[C@@H](O)CC[C@]4(C)[C@H]3CC[C@]12C)CO
- oxidized [NADPH--hemoprotein reductase]: GENERIC:11965; reactive part FMN (CHEBI:58210)
- H2O [water]: CHEBI:15377; formula H2O, charge 0; SMILES O
- H(+) [hydron]: CHEBI:15378; formula H, charge 1; SMILES [H+]
Reaction SMILES (left to right): [H][C@@]12C/C=C3/C[C@@H](O)CC[C@]3(C)[C@@]1([H])CC[C@@]1(C)[C@@]2([H])CC[C@]1([H])[C@H](C)CCC=C(C)C.CC1=C(C)C=C2C(=C1)NC1=C(NC(=O)NC1=O)N2C[C@H](O)[C@H](O)[C@H](O)COP(=O)([O-])[O-].O=O>>[H][C@@]12C/C=C3/C[C@@H](O)CC[C@]3(C)[C@@]1([H])CC[C@@]1(C)[C@@]2([H])CC[C@]1([H])[C@H](C)CC/C=C(/C)CO.CC1=C(C)C=C2C(=C1)/N=C1/C(=O)[N-]C(=O)N=C1N2C[C@H](O)[C@H](O)[C@H](O)COP(=O)([O-])[O-].[H]O[H].[H+]
Status: approved, chemically balanced.

Enzymes curated in Swiss-Prot (2 proteins, 2 organisms):
- Homo sapiens (Human): CYP46A1, Cholesterol 24-hydroxylase (Q9Y6A2; physiological direction left-to-right; experimental; PMID:25017465)
- Mus musculus (Mouse): Cyp46a1, Cholesterol 24-hydroxylase (Q9WVK8; physiological direction left-to-right; by similarity)

Literature: PMID:25017465

These participants make up RHEA:53236: desmosterol + reduced [NADPH--hemoprotein reductase] + O2 = (24Z),26-hydroxydesmosterol + oxidized [NADPH--hemoprotein reductase] + H2O + H(+)
